Caption: Rbf1 pathway expression is altered in ter1::hph mutants. Schematic diagram of the response cascade controlled by the master regulator Rbf1. The logFC values were obtained using the EdgeR analysis, shown below each gene. Values on the left correspond to the ter1-02 strain. Values on the right correspond to the ter1-24 strain. DEGs are represented in red. Genes with an increase in transcriptional expression greater than two-fold are in yellow. ter1-24 shows a significant increase in the expression of Rbf1, independent bWx/bEy heterodimer formation (dotted lines); an increase in mainly the expression of Rbf1-target genes is observed in ter1-02. It is tempting to suggest that due to losing TPE as the telomere shortens, an unidentified transcriptional factor (TF X) upregulated its expression. That TF X may have upregulated Rbf1 and promoted the expression of genes downstream of the regulatory cascade. Alternatively, Ter1 could be the negative regulator of Rbf1 or the unidentified TF X (gray arrows with blunted-end heads and question marks).
Paper: Global Gene Expression of Post-Senescent Telomerase-Negative ter1Δ Strain of Ustilago maydis. Juan Antonio Sanpedro-Luna, et al. J Fungi (Basel). 2023 Sep;9(9):896. PMC10532341, F8
Pathway figure: Global Gene Expression of Post-Senescent Telomerase-Negative ter1Δ Strain of Ustilago maydis
